MNXR132636: glucuronate reductase

Reaction: alpha-D-glucuronic acid (MNXM15881) + NADPH (MNXM738702) = L-gulonate (MNXM1927) + NADP(+) (MNXM5)
Mass and charge balanced.
Compounds:
- alpha-D-glucuronic acid (MNXM15881; chebi:42717), C6H10O7, charge 0, SMILES O=C(O)[C@H]1O[C@H](O)[C@H](O)[C@@H](O)[C@@H]1O
- NADPH (MNXM738702; chebi:57783), C21H26N7O17P3, charge -4, SMILES NC(=O)C1=CN([C@@H]2O[C@H](COP(=O)([O-])OP(=O)([O-])OC[C@H]3O[C@@H](N4C=NC5=C4N=CN=C5N)[C@H](OP(=O)([O-])[O-])[C@@H]3O)[C@@H](O)[C@H]2O)C=CC1
- L-gulonate (MNXM1927; chebi:13115), C6H11O7, charge -1, SMILES O=C([O-])[C@@H](O)[C@@H](O)[C@H](O)[C@@H](O)CO
- NADP(+) (MNXM5; chebi:58349), C21H25N7O17P3, charge -3, SMILES NC(=O)C1=CC=C[N+]([C@@H]2O[C@H](COP(=O)([O-])OP(=O)([O-])OC[C@H]3O[C@@H](N4C=NC5=C4N=CN=C5N)[C@H](OP(=O)([O-])[O-])[C@@H]3O)[C@@H](O)[C@H]2O)=C1
EC numbers: 1.1.1; 1.1.1.19 (glucuronate reductase); 1.1.1.2 (alcohol dehydrogenase (NADP(+))); 1.1.1.21 (aldose reductase); 1.1.1.365 (D-galacturonate reductase)

The same reaction in each source database:
- SABIO-RK 1654: NADP+ + L-Gulonate = H+ + NADPH + D-Glucuronate
